# CTCF (CCCTC-binding factor)

Organism: Homo sapiens
Source: CollecTRI2
Regulator class: DNA-binding transcription factor
Content: signed links from curated resources and from text mining of abstracts (ExTRI2); counts in brackets are statements of an increase or a decrease

Activated targets (187):
- ABCA2: DoRothEA_A; PMID 22951020
- ACVR1C: DoRothEA_A; PMID 22951020
- AHCYL1 (adenosylhomocysteinase like 1): DoRothEA_A; PMID 22951020
- AIRE: ExTRI2; PMID 27941786
- ANKRD46: DoRothEA_A; PMID 22951020
- APP: ExTRI2, TRRUST, TFactS, SIGNOR, NTNU Curated, DoRothEA_A (8 up, 1 down); PMID 11706010, 9407128, 10582586, 10954607, 12099698
- ARC (activity regulated cytoskeleton associated protein): ExTRI2; PMID 31273643
- AURKA: ExTRI2; PMID 35378133
- B4GALNT1: DoRothEA_A; PMID 22951020
- BAG1: ExTRI2; PMID 18769711, 18413740
- BECN1: ExTRI2; PMID 37951486
- BICD2: DoRothEA_A; PMID 22951020
- BIRC5: ExTRI2; PMID 20739623
- C1R: DoRothEA_A; PMID 22951020
- CA2: ExTRI2 (2 up, 0 down); PMID 28636938
- CASC3: ExTRI2; PMID 35358540
- CCL16: DoRothEA_A; PMID 22951020
- CCNB3: ExTRI2; PMID 35864958
- CCND1: ExTRI2, TRRUST, DoRothEA_A (2 up, 0 down); PMID 18625744, 28490592
- CD163: ExTRI2; PMID 35184402
- CD80 (CD80 molecule): DoRothEA_A; PMID 22951020
- CDH2: ExTRI2; PMID 35008373
- CDK1: ExTRI2 (2 up, 0 down); PMID 37567476
- CDKN2A: ExTRI2, HTRI, GEREDB, NTNU Curated, DoRothEA_A (5 up, 2 down); PMID 19340300, 12524457, 22025288, 20038529, 22340434, 38141838, 20051228, 11507042
- CDKN2B-AS1: ExTRI2; PMID 20051228
- CEBPA: ExTRI2; PMID 31761534
- CEBPD: ExTRI2; PMID 33950334
- CEP135 (centrosomal protein 135): DoRothEA_A; PMID 22951020
- CHRNA6: DoRothEA_A; PMID 22951020
- CIDEB: DoRothEA_A; PMID 22951020
- CNIH1: DoRothEA_A; PMID 22951020
- COL27A1: DoRothEA_A; PMID 22951020
- CRLF1: ExTRI2 (2 up, 0 down); PMID 37910254
- CT45A5: DoRothEA_A
- CTNNB1 (catenin beta 1): ExTRI2; PMID 35499320, 26347501
- CYP1A2: ExTRI2; PMID 28963035
- DIO3: ExTRI2; PMID 31831055, 21628529
- DIP2B: DoRothEA_A; PMID 22951020
- DLK1: ExTRI2 (3 up, 0 down); PMID 19208640, 31831055, 21628529, 16331412, 35955961, 20159591
- DMKN (dermokine): DoRothEA_A; PMID 22951020
- DUSP2: ExTRI2; PMID 26833217
- DUSP6: ExTRI2; PMID 27500726
- EEF1A2: ExTRI2 (2 up, 0 down); PMID 30294957
- EFNA3: ExTRI2 (2 up, 0 down); PMID 36628218
- EGR2: ExTRI2; PMID 32807777
- ELP5: DoRothEA_A; PMID 22951020
- EPHB1: DoRothEA_A; PMID 22951020
- EPX: ExTRI2, DoRothEA_A; PMID 8034708
- EZH2: ExTRI2; PMID 33685449, 31917284
- FBXO7: DoRothEA_A; PMID 22951020
- FGB: ExTRI2 (2 up, 0 down); PMID 30039577
- FGG: ExTRI2; PMID 30039577
- FMR1: ExTRI2, NTNU Curated (2 up, 0 down); PMID 23874213
- FOXF1: ExTRI2; PMID 23943206
- FOXF2: ExTRI2; PMID 35994645
- FOXM1: ExTRI2 (2 up, 0 down); PMID 28862757, 35378133
- FSTL1: ExTRI2; PMID 27225192
- GALNT14: ExTRI2; PMID 31292201
- GALNT6: DoRothEA_A; PMID 22951020
- GALT: DoRothEA_A; PMID 22951020
- GAS7: DoRothEA_A; PMID 22951020
- GLI1: ExTRI2; PMID 32688344
- GRIN3A: DoRothEA_A; PMID 22951020
- HBA2: ExTRI2 (2 up, 0 down); PMID 19607874, 28752854
- HDAC9: ExTRI2; PMID 35927544
- HEBP2: DoRothEA_A; PMID 22951020
- HLA-C (major histocompatibility complex, class I, C): ExTRI2; PMID 22367884
- HLA-DOA: ExTRI2; PMID 26663361
- HLA-DQA1: ExTRI2; PMID 23422941
- HLA-DRB1: ExTRI2; PMID 23422941
- HMCN1: DoRothEA_A; PMID 22951020
- HNRNPD: ExTRI2; PMID 31113881
- HOXA11: ExTRI2 (3 up, 0 down); PMID 31971633
- HOXA7: ExTRI2; PMID 30985763, 29760161, 33057942
- HS1BP3 (HCLS1 binding protein 3): DoRothEA_A; PMID 22951020
- HSPA5: DoRothEA_A; PMID 22951020
- IFI6: ExTRI2 (2 up, 0 down); PMID 30948729
- IFNB1: ExTRI2; PMID 37382191, 24065968
- IFNG: ExTRI2, CytReg, GEREDB (6 up, 0 down); PMID 19818655, 21916612, 36752796, 22538856, 22836578, 36037675, 19124743
- IL10 (interleukin 10): CytReg; PMID 19124743
- IL19: DoRothEA_A; PMID 22951020
- IL1B: ExTRI2; PMID 35238277
- IL23A: ExTRI2 (2 up, 0 down); PMID 12524457
- IL26: ExTRI2; PMID 19818655
- IL4: ExTRI2, CytReg (3 up, 0 down); PMID 19124743
- IL5: ExTRI2, CytReg (3 up, 0 down); PMID 19124743
- IL6: ExTRI2; PMID 34634929, 35238277
- IRAK2: ExTRI2, TRRUST, NTNU Curated, DoRothEA_A (3 up, 0 down); PMID 15670593
- JPX: ExTRI2; PMID 23791181
- KCNK9: ExTRI2; PMID 37333073
- KCNQ1: ExTRI2; PMID 21628529, 24996904, 34107024, 26784546
- KCNQ5: ExTRI2; PMID 22347474, 3311473
- KDM5C: ExTRI2; PMID 15669143, 35425987
- KLRG1: ExTRI2; PMID 36752796
- KSR1: DoRothEA_A; PMID 22951020
- LHX6: ExTRI2; PMID 30377227
- LIN28A: ExTRI2; PMID 22879976
- LMTK1: ExTRI2; PMID 25352953
- LPIN3: DoRothEA_A; PMID 22951020
- LRRC59: DoRothEA_A; PMID 22951020
- MAGEA1: ExTRI2 (3 up, 0 down); PMID 16140943, 17406683
- MB: DoRothEA_A; PMID 22951020
- MCM10 (minichromosome maintenance 10 replication initiation factor): DoRothEA_A; PMID 22951020
- MGAT5B: ExTRI2, SIGNOR (4 up, 0 down); PMID 21771782
- MGMT (O-6-methylguanine-DNA methyltransferase): ExTRI2; PMID 33801310
- MRC1: ExTRI2; PMID 35184402
- MRPL17: DoRothEA_A; PMID 22951020
- MSH6 (mutS homolog 6): ExTRI2 (2 up, 0 down); PMID 35693981
- MYCN: ExTRI2 (3 up, 0 down); PMID 26549029
- MYD88 (MYD88 innate immune signal transduction adaptor): DoRothEA_A; PMID 22951020
- NBN: DoRothEA_A; PMID 22951020
- NCBP3: DoRothEA_A; PMID 22951020
- NES (nestin): DoRothEA_A; PMID 22951020
- NEUROG1 (neurogenin 1): ExTRI2 (2 up, 0 down); PMID 30008200
- NFE2L2: DoRothEA_A; PMID 22951020
- NID1: ExTRI2; PMID 36218358
- NME1 (NME/NM23 nucleoside diphosphate kinase 1): ExTRI2 (2 up, 0 down); PMID 33436746
- NPHS2: ExTRI2; PMID 33977784
- OR52A1: ExTRI2; PMID 34585664
- PARP1: ExTRI2 (6 up, 0 down); PMID 18539602, 29712779, 23116180, 21985173
- PBXIP1: ExTRI2, TRRUST, DoRothEA_A; PMID 22187427
- PLXNB3: DoRothEA_A; PMID 22951020
- PMPCB: DoRothEA_A; PMID 22951020
- POLD1: ExTRI2 (2 up, 0 down); PMID 33692996
- POMT2: DoRothEA_A; PMID 22951020
- POU1F1: DoRothEA_A; PMID 22951020
- POU5F1 (POU class 5 homeobox 1): ExTRI2; PMID 34915195
- PPARD: DoRothEA_A; PMID 22951020
- PPARG: ExTRI2 (4 up, 0 down); PMID 33950334, 25565413, 25183525, 31761534
- PPRC1: DoRothEA_A; PMID 22951020
- PRLR: ExTRI2; PMID 32632335
- PROM2: ExTRI2; PMID 37665741
- PRSS35: DoRothEA_A; PMID 22951020
- PSG1: ExTRI2; PMID 33452729
- PSG11: ExTRI2; PMID 33452729
- PSG2 (pregnancy specific beta-1-glycoprotein 2): ExTRI2; PMID 33452729
- PSG4: ExTRI2; PMID 33452729
- PSG5: ExTRI2 (2 up, 0 down); PMID 33452729
- PSG8 (pregnancy specific beta-1-glycoprotein 8): ExTRI2; PMID 33452729
- PSG9: ExTRI2; PMID 33452729
- PTCH1: ExTRI2; PMID 32688344
- PTCH2: ExTRI2; PMID 32688344
- PTGS2: ExTRI2 (4 up, 0 down); PMID 25703332, 35184402, 24843008
- PTPA: DoRothEA_A; PMID 22951020
- RAMP3: ExTRI2; PMID 28714474
- RARRES1: ExTRI2, TRRUST, SIGNOR, DoRothEA_A (7 up, 0 down); PMID 22615834
- RB1: ExTRI2, NTNU Curated (2 up, 0 down); PMID 17363576, 21663659
- REN: ExTRI2 (2 up, 0 down); PMID 32619009, 18632798
- RPL39L: DoRothEA_A; PMID 22951020
- RPP30 (ribonuclease P/MRP subunit p30): DoRothEA_A; PMID 22951020
- RUVBL1: ExTRI2 (3 up, 0 down); PMID 9882314, 36711639, 37541187
- RYR2: ExTRI2 (2 up, 0 down); PMID 31837328
- SELL (selectin L): ExTRI2; PMID 32775616, 36752796
- SHH: ExTRI2 (2 up, 0 down); PMID 33863876, 32688344, 31147463
- SLC13A2: NTNU Curated (2 up, 0 down); PMID 23303185
- SLC68A1: ExTRI2; PMID 31237042
- SMIM7 (small integral membrane protein 7): DoRothEA_A; PMID 22951020
- SNHG16: ExTRI2 (2 up, 0 down); PMID 35358540
- SOCS1: ExTRI2; PMID 26984631
- SOX17: ExTRI2; PMID 25851587
- SPHK1: ExTRI2; PMID 30865882
- SST: ExTRI2; PMID 30377227
- ST6GAL1: ExTRI2; PMID 37326830
- STAT4: ExTRI2; PMID 19124743
- SYT8: ExTRI2, NTNU Curated (2 up, 0 down); PMID 21336277
- TAL1: ExTRI2; PMID 22396734, 32086528, 23698277
- TAS2R8: ExTRI2; PMID 33071257
- TEDAR: ExTRI2; PMID 38065940
- TET1: ExTRI2; PMID 29175454, 36056448
- TET2: ExTRI2; PMID 29175454
- TMBIM6: DoRothEA_A; PMID 22951020
- TP53: ExTRI2, GEREDB (6 up, 4 down); PMID 12524457, 24696455, 20101205, 32688344, 28819414, 22754359, 34065345, 33133081 and 1 more
- TRAPPC6A: DoRothEA_A; PMID 22951020
- TSFM: DoRothEA_A; PMID 22951020
- TSIX: ExTRI2; PMID 17218270
- TSPAN16: DoRothEA_A; PMID 22951020
- TSPY1 (testis specific protein Y-linked 1): ExTRI2; PMID 21252296
- TWIST1: ExTRI2; PMID 35710300
- TYSND1: DoRothEA_A; PMID 22951020
- UBAC2: ExTRI2; PMID 35020141
- WDR5: ExTRI2; PMID 28193136
- XAF1: ExTRI2 (4 up, 0 down); PMID 26443201, 26855026
- XIST: ExTRI2 (4 up, 2 down); PMID 34060915, 23791181, 15731119, 17043308, 29344104, 32807903, 21840866
- ZBTB16: ExTRI2; PMID 23804241
- ZNF20: DoRothEA_A; PMID 22951020
- ZNF613: DoRothEA_A; PMID 22951020
- ZNF804B: DoRothEA_A; PMID 22951020

Repressed targets (129):
- RUNX1 (RUNX family transcription factor 1): ExTRI2, NTNU Curated (1 up, 2 down); PMID 24321385, 35140205
- GTF2A1L (general transcription factor IIA subunit 1 like): ExTRI2 (0 up, 2 down); PMID 16966320
- CTAG1A (cancer/testis antigen 1A): ExTRI2 (2 up, 2 down); PMID 17260018, 16140944, 17406683
- NT5C3A (5'-nucleotidase, cytosolic IIIA): DoRothEA_A
- EOMES (eomesodermin): ExTRI2; PMID 37489832
- HAAO (3-hydroxyanthranilate 3,4-dioxygenase): ExTRI2; PMID 37988864
- MIAT (myocardial infarction associated transcript): ExTRI2; PMID 32321773
- S100Z (S100 calcium binding protein Z): DoRothEA_A
- ZNF143 (zinc finger protein 143): ExTRI2; PMID 38206813
- CIITA (class II major histocompatibility complex transactivator): ExTRI2; PMID 34352044, 30212590
- NOTCH1 (notch receptor 1): ExTRI2 (2 up, 2 down); PMID 37882064, 35955961
- CD40 (CD40 molecule): ExTRI2; PMID 30902546
- CELSR3 (cadherin EGF LAG seven-pass G-type receptor 3): ExTRI2, TRRUST, NTNU Curated, DoRothEA_A (0 up, 2 down); PMID 25113559
- S100A9 (S100 calcium binding protein A9): ExTRI2; PMID 34042564
- GCG (glucagon): ExTRI2 (1 up, 2 down); PMID 22426149, 24806748
- CP (ceruloplasmin): ExTRI2 (1 up, 3 down); PMID 17409162, 20730088, 21829357, 22072770, 29976663
- HOXA10 (homeobox A10): ExTRI2 (1 up, 6 down); PMID 26478432, 35574918
- JAG1 (jagged canonical Notch ligand 1): ExTRI2; PMID 30929920
- UBA1 (ubiquitin like modifier activating enzyme 1): ExTRI2; PMID 19843608
- GRB10 (growth factor receptor bound protein 10): ExTRI2, GEREDB; PMID 12595547, 36108632, 19174477
- PSG6 (pregnancy specific beta-1-glycoprotein 6): ExTRI2; PMID 33452729
- TRO (trophinin): DoRothEA_A
- PXN (paxillin): ExTRI2; PMID 33685449
- S100A1 (S100 calcium binding protein A1): ExTRI2; PMID 31837328
- QPRT (quinolinate phosphoribosyltransferase): ExTRI2; PMID 37988864
- ALKBH5 (alkB homolog 5, RNA demethylase): ExTRI2; PMID 34016959
- PKD1 (polycystin 1, transient receptor potential channel interacting): ExTRI2 (0 up, 4 down); PMID 31757932, 34351869
- KYNU (kynureninase): ExTRI2; PMID 37988864
- ZNF462 (zinc finger protein 462): DoRothEA_A
- KIT (KIT proto-oncogene, receptor tyrosine kinase): ExTRI2 (0 up, 2 down); PMID 26607501
- MMP10 (matrix metallopeptidase 10): DoRothEA_A
- EGR1 (early growth response 1): ExTRI2 (2 up, 1 down); PMID 30674949, 29212169, 23933634
- BCL6 (BCL6 transcription repressor): ExTRI2, TRRUST, SIGNOR, DoRothEA_A (2 up, 8 down); PMID 20733034, 24362533, 26682243
- COMMD2 (COMM domain containing 2): DoRothEA_A
- PIK3R1 (phosphoinositide-3-kinase regulatory subunit 1): ExTRI2; PMID 36037342
- PAX6 (paired box 6): ExTRI2, TRRUST, GEREDB (1 up, 18 down); PMID 16723452, 15096508, 17122106, 15659382, 18224715, 24354619, 22426149, 24806748 and 4 more
- AKT1 (AKT serine/threonine kinase 1): DoRothEA_A
- BMPR2 (bone morphogenetic protein receptor type 2): ExTRI2; PMID 34078089
- HOXA9 (homeobox A9): ExTRI2 (1 up, 1 down); PMID 32169804, 25135475, 29760161, 30985763, 33057942
- TNF (tumor necrosis factor): ExTRI2 (1 up, 1 down); PMID 22354988
- HMGB1 (high mobility group box 1): ExTRI2; PMID 35238277
- TNFRSF18 (TNF receptor superfamily member 18): DoRothEA_A; PMID 22951020, 20219941
- KLK4 (kallikrein related peptidase 4): ExTRI2; PMID 31911579
- RHOC (ras homolog family member C): ExTRI2; PMID 35955961
- CDKN1C (cyclin dependent kinase inhibitor 1C): ExTRI2, NTNU Curated (2 up, 5 down); PMID 21304052, 25002401, 24996904, 27200075, 34107024, 19208640, 26784546, 18079696
- RBM39 (RNA binding motif protein 39): DoRothEA_A
- FXN (frataxin): ExTRI2 (1 up, 2 down); PMID 29610276, 19956589, 24023969, 30464193
- PDGFRA (platelet derived growth factor receptor alpha): ExTRI2 (1 up, 2 down); PMID 26700815, 36411356, 26859452
- ZNHIT2 (zinc finger HIT-type containing 2): DoRothEA_A
- MIR181C (microRNA 181c): ExTRI2; PMID 26983574
- ALDH1A3 (aldehyde dehydrogenase 1 family member A3): DoRothEA_A
- CDKN1A (cyclin dependent kinase inhibitor 1A): ExTRI2, NTNU Curated (3 up, 3 down); PMID 21813016, 28819414, 12524457, 18923423, 38141838
- ZNF763 (zinc finger protein 763): DoRothEA_A
- CTAG1B (cancer/testis antigen 1B): NTNU Curated; PMID 16140944
- MUC6 (mucin 6, oligomeric mucus/gel-forming (gene/pseudogene)): ExTRI2; PMID 23303185
- FGF4 (fibroblast growth factor 4): ExTRI2; PMID 31666694
- SPI1 (Spi-1 proto-oncogene): ExTRI2; PMID 24498324, 3950286
- SOX8 (SRY-box transcription factor 8): ExTRI2; PMID 35412350, 37345883
- BCL2L14 (BCL2 like 14): DoRothEA_A
- GLCCI1 (glucocorticoid induced 1): ExTRI2; PMID 27980680
- S100A8 (S100 calcium binding protein A8): ExTRI2; PMID 34042564
- PAFAH1B1 (platelet activating factor acetylhydrolase 1b regulatory subunit 1): ExTRI2; PMID 28630356
- BAX (BCL2 associated X, apoptosis regulator): ExTRI2 (0 up, 4 down); PMID 23908591, 28819414, 15958555
- TNFAIP3 (TNF alpha induced protein 3): ExTRI2; PMID 29212169
- APOB (apolipoprotein B): ExTRI2; PMID 11389587
- FOXA2 (forkhead box A2): ExTRI2 (2 up, 1 down); PMID 37914145
- WNT4 (Wnt family member 4): ExTRI2; PMID 21871842, 34268302
- STAB2 (stabilin 2): DoRothEA_A
- IL13 (interleukin 13): ExTRI2, CytReg (1 up, 2 down); PMID 19124743
- CCR7 (C-C motif chemokine receptor 7): ExTRI2 (1 up, 1 down); PMID 32719429, 25936568
- KMO (kynurenine 3-monooxygenase): ExTRI2; PMID 37988864
- PLCB1 (phospholipase C beta 1): ExTRI2; PMID 21494683
- CFTR (CF transmembrane conductance regulator): ExTRI2, HTRI, DoRothEA_A (1 up, 2 down); PMID 19129223, 17696881, 25081205, 21916612, 22422629, 30893953, 32095812, 26615198 and 3 more
- RBL2 (RB transcriptional corepressor like 2): ExTRI2, TRRUST, NTNU Curated, DoRothEA_A (1 up, 1 down); PMID 21325284
- CA5B (carbonic anhydrase 5B): ExTRI2; PMID 37205597
- CSN1S1 (casein alpha s1): ExTRI2; PMID 28334928
- SOCS3 (suppressor of cytokine signaling 3): ExTRI2 (0 up, 2 down); PMID 31917284
- MUC2 (mucin 2, oligomeric mucus/gel-forming): ExTRI2, NTNU Curated (0 up, 2 down); PMID 23303185
- VEGFA (vascular endothelial growth factor A): ExTRI2, NTNU Curated (0 up, 3 down); PMID 21896759, 22414750, 37235058, 31158411
- TERT (telomerase reverse transcriptase): ExTRI2, HTRI, TRRUST, SIGNOR, NTNU Curated, DoRothEA_A (3 up, 7 down); PMID 16326864, 17267411, 19914212, 24174344, 26784546, 28862757, 33457451
- MIR1273A: ExTRI2 (0 up, 2 down); PMID 31562641
- IGF1 (insulin like growth factor 1): ExTRI2 (4 up, 1 down); PMID 36847142
- LTB (lymphotoxin beta): ExTRI2; PMID 22354988
- WRAP53 (WD repeat containing antisense to TP53): ExTRI2 (1 up, 1 down); PMID 24696455
- WT1 (WT1 transcription factor): ExTRI2, TRRUST, DoRothEA_A (1 up, 2 down); PMID 24534946, 17210670
- AHR (aryl hydrocarbon receptor): ExTRI2 (2 up, 1 down); PMID 36056390, 28963035
- IGF2 (insulin like growth factor 2): ExTRI2, HTRI, TRRUST, GEREDB, DoRothEA_A (15 up, 25 down); PMID 12960026, 18458536, 20966046, 21536749, 24725430, 20838620, 20639793, 27687727 and 95 more
- STOM (stomatin): ExTRI2; PMID 34938908
- MYC (MYC proto-oncogene, bHLH transcription factor): ExTRI2, TRRUST, GOA, SIGNOR, NTNU Curated, DoRothEA_A (12 up, 22 down); PMID 19568426, 12032779, 12524457, 24725430, 9591631, 2284094, 12897849, 1795697 and 31 more
- CD274 (CD274 molecule): ExTRI2 (0 up, 2 down); PMID 35149558
- DNMT1 (DNA methyltransferase 1): ExTRI2; PMID 18539602, 31917284
- TLR4 (toll like receptor 4): ExTRI2; PMID 35238277
- HBB (hemoglobin subunit beta): ExTRI2 (3 up, 3 down); PMID 28161276, 30763343, 11997516, 22705794, 21916612, 32924169, 34245617, 17210645 and 11 more
- CHD5 (chromodomain helicase DNA binding protein 5): ExTRI2 (0 up, 3 down); PMID 29682202
- HAUS7 (HAUS augmin like complex subunit 7): DoRothEA_A
- GATA3 (GATA binding protein 3): ExTRI2; PMID 19124743
- GADD45A (growth arrest and DNA damage inducible alpha): ExTRI2; PMID 29212169
- TBX21 (T-box transcription factor 21): ExTRI2 (1 up, 1 down); PMID 36752796, 19124743, 38085779
- ATM (ATM serine/threonine kinase): ExTRI2; PMID 28973861
- PRNT (prion locus lncRNA, testis expressed): DoRothEA_A
- SULT1E1 (sulfotransferase family 1E member 1): ExTRI2; PMID 28334928
- NPC1 (NPC intracellular cholesterol transporter 1): DoRothEA_A
- PAGE4 (PAGE family member 4): DoRothEA_A
- CDKN2B (cyclin dependent kinase inhibitor 2B): ExTRI2 (1 up, 1 down); PMID 32335370, 20051228
- IGFBP5 (insulin like growth factor binding protein 5): ExTRI2 (1 up, 1 down); PMID 35705732
- MUC5AC (mucin 5AC, oligomeric mucus/gel-forming): ExTRI2, NTNU Curated (0 up, 2 down); PMID 23303185
- ARL2 (ARF like GTPase 2): DoRothEA_A
- SH3PXD2A (SH3 and PX domains 2A): ExTRI2; PMID 32719429
- SOX2 (SRY-box transcription factor 2): ExTRI2 (1 up, 1 down); PMID 36732474, 22879976, 26527277, 37658588, 36717694, 30929920
- LYZ (lysozyme): ExTRI2, GEREDB (0 up, 4 down); PMID 10940558, 10480923, 12660164, 9032255
- MIR375 (microRNA 375): ExTRI2; PMID 23056006, 20978187
- H19 (H19 imprinted maternally expressed transcript): ExTRI2, HTRI, TRRUST (9 up, 10 down); PMID 12960026, 11431321, 14654216, 16391843, 18458536, 19209620, 19584898, 20966046 and 85 more
- ESRP2 (epithelial splicing regulatory protein 2): DoRothEA_A
- FOXA1 (forkhead box A1): ExTRI2; PMID 20610384, 21151129
- IL3 (interleukin 3): ExTRI2, CytReg (1 up, 2 down); PMID 19158269
- RASGRF1 (Ras protein specific guanine nucleotide releasing factor 1): ExTRI2; PMID 16314537
- GPR156 (G protein-coupled receptor 156): DoRothEA_A
- PRDM1 (PR/SET domain 1): ExTRI2; PMID 28677680
- LIF (LIF interleukin 6 family cytokine): ExTRI2; PMID 37489832
- RBMS3 (RNA binding motif single stranded interacting protein 3): DoRothEA_A
- CDH1 (cadherin 1): ExTRI2, NTNU Curated (1 up, 2 down); PMID 22201124, 35008373, 33465060
- AXIN1 (axin 1): ExTRI2 (0 up, 2 down); PMID 23483581
- CDKN1B (cyclin dependent kinase inhibitor 1B): ExTRI2 (2 up, 1 down); PMID 12524457, 18923423
- BBC3 (BCL2 binding component 3): ExTRI2, TRRUST, DoRothEA_A (0 up, 5 down); PMID 20818159, 20478995, 24553927
- BRCA1 (BRCA1 DNA repair associated): ExTRI2, TRRUST, NTNU Curated; PMID 19466541, 24725430, 15252835, 16949368, 17071074
- HCP5 (HLA complex P5): ExTRI2; PMID 32321773
- SATB1 (SATB homeobox 1): ExTRI2; PMID 19124743
- HOXA3 (homeobox A3): ExTRI2; PMID 25135475
- ACTR3 (actin related protein 3): DoRothEA_A

Targets with no sign in the literature, given a positive sign by the database's default rules (189):
- ACKR3: DoRothEA_A
- ADAM17: ExTRI2; PMID 27583466
- AICDA: ExTRI2; PMID 28928744
- ANG (angiogenin): ExTRI2, TRRUST, NTNU Curated, DoRothEA_A; PMID 24659782
- ANGPTL4: ExTRI2; PMID 28056052
- ARHGAP6: ExTRI2; PMID 21948239
- ASAP2: ExTRI2, TRRUST, DoRothEA_A; PMID 23999061
- ATN1: DoRothEA_A
- ATXN7 (ataxin 7): ExTRI2, TRRUST, DoRothEA_A; PMID 21689595, 19008940
- B4GALT1: ExTRI2; PMID 26315939
- BATF2: DoRothEA_A
- BBS7: ExTRI2; PMID 34910225
- BCL11B: ExTRI2; PMID 21948239, 28938112, 37060567
- BDNF: ExTRI2; PMID 21106760, 27880914, 25283985, 28594324
- BLCAP (BLCAP apoptosis inducing factor): ExTRI2; PMID 23825673
- C2orf76: ExTRI2; PMID 24009515
- CALCA: ExTRI2; PMID 25375358
- CARD10: ExTRI2; PMID 20739623
- CATSPER2: ExTRI2; PMID 36345591
- CBS: ExTRI2; PMID 29076501
- CD8A: ExTRI2; PMID 38085779
- CMIP (c-Maf inducing protein): ExTRI2; PMID 36609599
- CNTNAP2: ExTRI2; PMID 37302762
- COL11A2: ExTRI2; PMID 18682388
- COL1A1: ExTRI2; PMID 33665169
- COX7A1: ExTRI2; PMID 17019650, 16701069
- CPT1B: ExTRI2; PMID 31811407
- CSF2: ExTRI2, TRRUST, DoRothEA_A; PMID 19158269
- CTBP1: ExTRI2; PMID 28977939
- CTCFL (CCCTC-binding factor like): ExTRI2; PMID 30498011, 26496499
- CXCL8: ExTRI2; PMID 24250750
- CYP2D6: ExTRI2; PMID 33214976
- DAD1: ExTRI2; PMID 15082712
- DAZL: ExTRI2; PMID 24015185
- DCXR: ExTRI2; PMID 23285212
- DEFB123: DoRothEA_A
- DEXI: ExTRI2; PMID 34352044
- DICER1: ExTRI2; PMID 34538273
- DISC1: ExTRI2; PMID 25239642
- DLL4: ExTRI2; PMID 27542210
- DMPK: ExTRI2, TRRUST, DoRothEA_A; PMID 11479593, 31326502
- DNM1L: ExTRI2; PMID 33836591
- DPP4: ExTRI2; PMID 34566670
- DPPA3: ExTRI2; PMID 22879976
- DSCAM-AS1: ExTRI2; PMID 29462945
- DUSP4: ExTRI2; PMID 34254709
- EIF2S3: ExTRI2; PMID 15669143
- ELAVL2: ExTRI2; PMID 29507293
- ELK3: ExTRI2; PMID 24009515
- ERRFI1: ExTRI2; PMID 37489832
- ESR1 (estrogen receptor 1): ExTRI2; PMID 27638884
- ETNK2: ExTRI2, TRRUST, DoRothEA_A; PMID 18632798
- FA2H: ExTRI2; PMID 37348736
- FER: ExTRI2; PMID 32774342
- FGFR2: ExTRI2; PMID 28848059
- FIRRE: ExTRI2; PMID 29654311
- FKBP5: ExTRI2; PMID 37796452
- FTO: ExTRI2; PMID 36469784
- FXYD5: ExTRI2; PMID 17019650, 16701069
- GABRB3: ExTRI2; PMID 21725066
- GAL3ST1 (galactose-3-O-sulfotransferase 1): ExTRI2; PMID 20231363
- GDF3: ExTRI2; PMID 22879976
- GH1: ExTRI2; PMID 24561805
- GJB2: ExTRI2; PMID 31586237
- GPRIN3: ExTRI2; PMID 32774342
- GRIN2A (glutamate ionotropic receptor NMDA type subunit 2A): ExTRI2; PMID 37302762
- GRM4: ExTRI2; PMID 29339716
- HCFC1R1: TRRUST; PMID 22187427
- HDAC6: ExTRI2; PMID 35425987
- HIC1: ExTRI2; PMID 34132339
- HLA-A: ExTRI2; PMID 37878653, 26787886
- HMOX1: ExTRI2, NTNU Curated; PMID 22495295
- HNF4A: ExTRI2; PMID 32216806
- HOMER1: ExTRI2; PMID 37302762
- HOXA13: ExTRI2; PMID 29760161
- HOXA4: ExTRI2; PMID 26478432
- HOXA5: ExTRI2; PMID 26478432
- HSPA1A: ExTRI2; PMID 32909350
- IFITM3: ExTRI2; PMID 28714988
- IFNA1: ExTRI2; PMID 24065968
- IFNGR1: ExTRI2; PMID 22836578
- IGF2BP1: ExTRI2; PMID 21812971
- IGHD: ExTRI2; PMID 18625744, 23973221, 32293525
- IHH: ExTRI2; PMID 37489832
- IL17A: ExTRI2; PMID 24613343
- IL2: ExTRI2; PMID 27848966
- IL21: ExTRI2; PMID 27067007
- IL7R: ExTRI2; PMID 36752796
- IPO13: ExTRI2, TRRUST, DoRothEA_A; PMID 23620300
- ITGA8 (integrin subunit alpha 8): ExTRI2; PMID 32909350
- ITIH3: ExTRI2; PMID 34978167
- KCNQ1OT1 (KCNQ1 opposite strand/antisense transcript 1): ExTRI2; PMID 17242189, 21304052, 25002401
- KMT2A: ExTRI2; PMID 37788669
- LAT: ExTRI2; PMID 35632655
- LGALS7: ExTRI2; PMID 34643340
- LINC00339: ExTRI2; PMID 29706346
- LMO2: ExTRI2; PMID 23285212
- LTA: ExTRI2; PMID 22354988
- MAGEL2: ExTRI2; PMID 19208640
- MAL: ExTRI2; PMID 37348736
- MECOM: ExTRI2; PMID 34584081
- MECP2: ExTRI2; PMID 36652535
- MEG3: ExTRI2, HTRI, TRRUST, NTNU Curated; PMID 16331412, 30876483, 30538122
- METTL24: ExTRI2; PMID 36311770
- MIR125B1: ExTRI2; PMID 23056006, 22277129, 3600738
- MMP7: ExTRI2; PMID 18648013
- MMP8: ExTRI2; PMID 38017545
- MPZ: NTNU Curated; PMID 22426149
- MSMP (microseminoprotein, prostate associated): ExTRI2; PMID 29059175
- MYB: ExTRI2; PMID 27607579
- NANOG: ExTRI2, TRRUST; PMID 22879976, 32169107
- NEK6: ExTRI2; PMID 28329684
- NF1 (neurofibromin 1): ExTRI2, TRRUST, DoRothEA_A; PMID 21111075, 16614224
- NFKB2: ExTRI2; PMID 37462077
- NNAT: ExTRI2; PMID 23825673
- NOTCH2: ExTRI2; PMID 26983574
- NPAS4: ExTRI2; PMID 24291638
- NRXN1: ExTRI2; PMID 37302762
- NTS: ExTRI2; PMID 33196849
- OPRM1 (opioid receptor mu 1): ExTRI2; PMID 31712748
- ORMDL3: ExTRI2; PMID 27848966
- OTOP2: ExTRI2; PMID 21261979, 30652071
- PCNA: ExTRI2; PMID 23192870
- PDCD1: ExTRI2; PMID 24711622
- PEG13: ExTRI2; PMID 24667089
- PEG3: ExTRI2; PMID 30503747
- PITPNA: ExTRI2; PMID 30957077, 22718969
- PKD2: ExTRI2; PMID 29986647
- PLAGL1: ExTRI2; PMID 23295672, 33918057
- PLCB4 (phospholipase C beta 4): ExTRI2; PMID 21494683
- PM20D1: ExTRI2; PMID 29736028
- POLE4: ExTRI2; PMID 31864373
- POTEF: ExTRI2; PMID 19451231
- PRKCZ: ExTRI2; PMID 28848059
- PROKR2: ExTRI2; PMID 32909350
- PTPRC: ExTRI2; PMID 26711177, 34067766, 21964334
- PTPRG: ExTRI2, TRRUST, DoRothEA_A; PMID 21150880
- PUDP: ExTRI2; PMID 32241331
- PVT1: ExTRI2; PMID 33741908
- QPCT: ExTRI2; PMID 34036385
- RAD21: TRRUST, DoRothEA_A; PMID 19826084
- RASSF1: ExTRI2; PMID 35989484
- RBM38: ExTRI2; PMID 33512425
- RCN1: ExTRI2; PMID 27583466
- RET: ExTRI2; PMID 26700815, 37484916
- RNASE4: ExTRI2; PMID 24659782
- ROR1: ExTRI2; PMID 21494683
- RXRB: ExTRI2; PMID 18682388
- SERPINE1: ExTRI2; PMID 28977939
- SFMBT1 (Scm like with four mbt domains 1): ExTRI2; PMID 34978167
- SH3TC2 (SH3 domain and tetratricopeptide repeats 2): ExTRI2; PMID 37348736
- SHANK2 (SH3 and multiple ankyrin repeat domains 2): ExTRI2; PMID 37302762
- SIAH1: ExTRI2; PMID 37205597
- SIX2: ExTRI2; PMID 29377931
- SIX3: ExTRI2; PMID 29377931
- SIX5: TRRUST, DoRothEA_A; PMID 11479593
- SLC11A1: ExTRI2; PMID 24832660, 28467369
- SLC2A4: ExTRI2; PMID 24212773
- SLC6A4: ExTRI2, TRRUST, DoRothEA_A; PMID 15229244, 17360901, 21309950, 23765727, 19860858, 23590500
- SNCA: ExTRI2; PMID 36417521
- SRC: ExTRI2; PMID 28977939
- SRY: ExTRI2; PMID 21252296
- STAG1: ExTRI2; PMID 37536339
- STAT3: ExTRI2; PMID 34209337
- STEAP3: ExTRI2; PMID 24009515
- SULT1A1: ExTRI2; PMID 33214976
- SUPT3H: ExTRI2; PMID 25120271
- SYNJ2: ExTRI2; PMID 33641617
- TBC1D14: DoRothEA_A
- TBX3: ExTRI2; PMID 24963028
- TCF7: ExTRI2; PMID 36752796
- TFF1 (trefoil factor 1): ExTRI2; PMID 20610384
- TGM2: ExTRI2; PMID 27262403
- TMEM106B: ExTRI2; PMID 29056226
- TOMM5: ExTRI2; PMID 21914726
- TOP2B: ExTRI2; PMID 33465072
- TP73: ExTRI2; PMID 31852961
- TPPP (tubulin polymerization promoting protein): ExTRI2; PMID 37348736
- TRAJ60: ExTRI2; PMID 32853367, 23169622, 29593713
- TRBV20OR9-2: ExTRI2; PMID 22424610
- TRDC: ExTRI2; PMID 32853367
- TRH: ExTRI2; PMID 37348736
- TSNAX (translin associated factor X): ExTRI2; PMID 25239642
- UBE2L3: ExTRI2; PMID 34279042
- UGT1A3: ExTRI2; PMID 31257199
- UGT1A6: ExTRI2; PMID 31257199
- WSB1 (WD repeat and SOCS box containing 1): ExTRI2; PMID 16614224
- YY1: ExTRI2; PMID 24380390
- ZFP57: ExTRI2; PMID 24193346
